A human disease entry

## Genes
  KDM3B (lysine demethylase 3B)

## Pathways
  Thermogenesis (hsa04714)

Name of this disease: Diets-Jongmans syndrome
KEGG disease H02521
Category: Congenital malformation

Diets-Jongmans syndrome (DIJOS) is an inherited neurodevelopmental disorder characterized by intellectual disability, short stature, and facial dysmorphism. DIJOS is caused by mutations in KDM3B that encodes a histone demethylase. KDM3B is involved in H3K9 demethylation, a crucial part of chromatin modification required for transcriptional regulation.

## Classification
  Human diseases in ICD-11 classification > 06 Mental, behavioural or neurodevelopmental disorders > Neurodevelopmental disorders > 6A0Y  Other specified neurodevelopmental disorders

## Cross-references
  ICD-11: 6A0Y
  OMIM: 618846

## References
  Diets IJ et al. De Novo and Inherited Pathogenic Variants in KDM3B Cause Intellectual Disability, Short Stature, and Facial Dysmorphism. Am J Hum Genet 104:758-766 (2019) doi:10.1016/j.ajhg.2019.02.023
